MNXR205363: reaction in the MetaNetX namespace

Reaction: 3-Icosa-8,11,14-trienoyl-CoA (MNXM1554455) + NADP(+) (MNXM5) = 3-oxo-(8Z,11Z,14Z)-eicosatrienoyl-CoA (MNXM166236) + 5 H(+) (MNXM1) + NADPH (MNXM738702)
Mass and charge balanced.
Compounds:
- 3-Icosa-8,11,14-trienoyl-CoA (MNXM1554455; hmdb:HMDB0301360), C41H68N7O18P3S, charge 0, SMILES CCCCCC=CCC=CCC=CCCCCC(O)CC(=O)SCCNC(=O)CCNC(=O)C(O)C(C)(C)COP(=O)(O)OP(=O)(O)OCC1OC(N2C=NC3=C(N)N=CN=C32)C(O)C1OP(=O)(O)O
- NADP(+) (MNXM5; chebi:58349), C21H25N7O17P3, charge -3, SMILES NC(=O)C1=CC=C[N+]([C@@H]2O[C@H](COP(=O)([O-])OP(=O)([O-])OC[C@H]3O[C@@H](N4C=NC5=C4N=CN=C5N)[C@H](OP(=O)([O-])[O-])[C@@H]3O)[C@@H](O)[C@H]2O)=C1
- 3-oxo-(8Z,11Z,14Z)-eicosatrienoyl-CoA (MNXM166236; chebi:71481), C41H62N7O18P3S, charge -4, SMILES CCCCC/C=C\C/C=C\C/C=C\CCCCC(=O)CC(=O)SCCNC(=O)CCNC(=O)[C@H](O)C(C)(C)COP(=O)([O-])OP(=O)([O-])OC[C@H]1O[C@@H](N2C=NC3=C2N=CN=C3N)[C@H](O)[C@@H]1OP(=O)([O-])[O-]
- H(+) (MNXM1; mnx:PROTON), H, charge 1, SMILES [H+]
- NADPH (MNXM738702; chebi:57783), C21H26N7O17P3, charge -4, SMILES NC(=O)C1=CN([C@@H]2O[C@H](COP(=O)([O-])OP(=O)([O-])OC[C@H]3O[C@@H](N4C=NC5=C4N=CN=C5N)[C@H](OP(=O)([O-])[O-])[C@@H]3O)[C@@H](O)[C@H]2O)C=CC1

The same reaction in each source database:
- VMH HMR_2374: h + Nicotinamide adenine dinucleotide phosphate - reduced + 3-oxo-dihomo-gama-linolenoyl-CoA => Nicotinamide adenine dinucleotide phosphate + 3(S)-hydroxy-dihomo-gama-linolenoyl-CoA
